One subsystem of Recon3D flux-consistent model, a genome-scale metabolic model of Homo sapiens, version 3.01: 15 reactions and 16 genes.

1. 4-Nitrophenol Sulfotransferase, EC 2.8.2.1
   3'-Phosphoadenylyl Sulfate + 4-Nitrophenolate => H+ + Adenosine 3,5-Bismonophosphate + 4-Nitrophenyl Sulfate  (cytosol)
   Genes: SULT1A2 or SULT1A1 or SULT1A2 or SULT1A3 or SULT1A1 or SULT1A3 or SULT1A1 or SULT1A1 or SULT1A3 or SULT1A1
   Evidence: PMID 11535246, 15293241
   Note: RS/TV (6/14/05)

2. Fatty Acid Omega-Hydroxylase, EC 6.2.1.3
   Oxygen + H+ + NADPH + Dodecanoic Acid => H2O + NADP+ + Omega Hydroxy Dodecanoate (N-C12:0)  (cytosol)
   Genes: CYP4A11
   Evidence: PMID 11996015, 7679927, 8274222
   Note: fatty acid hydroxylation NJ

3. Fatty Acid Omega-Hydroxylase, EC 6.2.1.2
   Oxygen + H+ + NADPH + Tetradecanoic Acid => H2O + NADP+ + Omega Hydroxy Tetradecanoate (N-C14:0)  (cytosol)
   Genes: CYP4A11
   Evidence: PMID 11996015, 7679927, 8274222
   Note: fatty acid omega hydroxylation NJ

4. Fatty Acid Omega-Hydroxylase, EC 1.14.13.
   Oxygen + NADPH + Hexadecanoate (N-C16:0) => H2O + NADP+ + Omega Hydroxy Hexadecanoate (N-C16:0)  (cytosol)
   Genes: CYP4A11
   Evidence: PMID 11996015, 7679927, 8274222
   Note: fatty acid omega hydroxylation NJ

5. Cytochrome P450 2A6, EC 1.14.14.1
   Oxygen + H+ + NADPH + Coumarin => H2O + NADP+ + Umbelliferone  (cytosol)
   Genes: CYP2A13 or CYP2A6
   Evidence: PMID 15579107, 9827545
   Note: coumarin: 7 hydroxylation assumed to take place on outer membrane - xenobiotic metabolism NJ

6. Cytochrome P450 2C18, EC 1.14.14.1
   0.5 Oxygen + H+ + NADPH + Antipyrine => NADP+ + Demethylated Antipyrine + Methanol  (cytosol)
   Genes: CYP2C18
   Evidence: PMID 15579107, 8110777
   Note: antipyrine N-demethylation assumed to take place on outer membrane stoichiometry inferred (methanol production vs methane production?) NJ

7. Cytochrome P450 2C19, EC 1.14.14.1
   Oxygen + H+ + NADPH + Omeprazole => H2O + NADP+ + 5-Hydroxy Omeprazole  (cytosol)
   Genes: CYP2C19
   Evidence: PMID 15579107, 3442670
   Note: omeprazole 5 methyl hydroxylation assumed to take place on outer membrane - since a xenobiotic NJ

8. Cytochrome P450 2C8, EC 1.14.14.1
   Oxygen + H+ + NADPH + Paclitaxel => H2O + NADP+ + 6 Alpha Hydroxy Taxol/ 6 Alpha Hydroxy Paclitaxel  (cytosol)
   Genes: CYP2C8 or CYP2C8
   Evidence: PMID 15579107
   Note: paclitaxol 6 alpha hydroxylation assumed to take place on outer membrane - xenobiotic metabolism NJ

9. Cytochrome P450 2C9, EC 1.14.14.1
   Oxygen + H+ + NADPH + Tolbutamide => H2O + NADP+ + 4-Hydroxy Tolbutamide  (cytosol)
   Genes: CYP2C9
   Evidence: PMID 15579107, 2827463, 3032244
   Note: tolbutamide 4 methyl hydroxylation assumed to take place on outer membrane - xenobiotic metabolism NJ

10. Cytochrome P450 2D6, EC 1.14.13.15
   Oxygen + H+ + NADPH + Debrisoquine => H2O + NADP+ + 4-Hydroxy Debrisoquine  (cytosol)
   Genes: CYP2D6
   Evidence: PMID 15579107
   Note: debrisoquine 4-hydroxylation assumed to take place on outer membrane NJ

11. Cytochrome P450 2E1, EC 1.14.13.15
   Oxygen + H+ + NADPH + 4-Nitrophenolate => H2O + 2-Hydroxy-4-Nitrophenolate + NADP+  (cytosol)
   Genes: CYP2E1
   Evidence: PMID 15579107, 3233219
   Note: _4 nitrophenol 2-hydroxylation assumed to take place on outer membrane (xenobiotic metabolism) NJ

12. Cytochrome P450 2F1, EC 1.14.13.15
   Oxygen + H+ + NADPH + Naphthalene => H2O + NADP+ + Naphthalene Epoxide  (cytosol)
   Genes: CYP2F1
   Evidence: PMID 15579107, 1974816
   Note: naphthalene epoxidation assumed to take place on outer membrane NJ

13. Cytochrome P450 3A4, EC 1.14.13.15
   Oxygen + H+ + NADPH + Nifedipine => H2O + NADP+ + Hydroxy Nifedipine  (cytosol)
   Genes: CYP3A4
   Evidence: PMID 11726664, 15579107, 3460094
   Note: N-oxidation of nifedipine assumed to take place on outer membrane NJ

14. Cytochrome P450 3A5, EC 1.14.14.1
   Oxygen + H+ + NADPH + Aflatoxin B1 => H2O + NADP+ + Aflatoxin B1 Exo-8,9-Epoxide  (cytosol)
   Genes: CYP3A5
   Evidence: PMID 15579107
   Note: _8,9 epoxidation of aflatoxin assumed to take place on outer membrane NJ

15. Cytochrome P450 4F12/4F2, EC 1.14.14.1
   Oxygen + H+ + NADPH + Ebastine => H2O + NADP+ + Hydroxylated Ebastine  (endoplasmic reticulum)
   Genes: CYP4F12
   Evidence: PMID 15579107
   Note: omega hydroxylation of ebastine NJ

Genes: SULT1A2, SULT1A1, SULT1A3, CYP4A11, CYP2A13, CYP2A6, CYP2C18, CYP2C19, CYP2C8, CYP2C9, CYP2D6, CYP2E1, CYP2F1, CYP3A4, CYP3A5, CYP4F12

Subsystem: Cytochrome metabolism